MNXR203688: reaction in the MetaNetX namespace

Reaction: a 3-demethylubiquinol (MNXM1088778) + NAD(+) (MNXM8) = NADH (MNXM10) + a 3-demethylubiquinone (MNXM1560895)
Not balanced or not checked.

The same reaction in each source database:
- Rhea 83235: a 3-demethylubiquinone + NADH + 2 H(+) = a 3-demethylubiquinol + NAD(+)
